Methylglyoxal metabolism in Saccharomyces cerevisiae S288C
Subsystem of yeast-GEM, a genome-scale metabolic model of Saccharomyces cerevisiae S288C, version 9.1.1. It holds 6 reactions and 6 genes.

reaction | equation | compartment | EC | gene rule | PMID
Putative aryl-alcohol dehydrogenase AAD3 (EC 1.1.1.-) | NAD + 3-chlorobenzyl alcohol <-> H+ + NADH + 3-chlorobenzaldehyde | cytoplasm | 1.1.1.- | AAD3 [YCR107W] or AAD4 [YDL243C] or AAD10 [YJR155W] or AAD14 [YNL331C] or AAD15 [YOL165C] or YPL088W | -
Putative aryl-alcohol dehydrogenase AAD3 (EC 1.1.1.-) | NAD + 3-hydroxybenzyl alcohol <-> H+ + NADH + 3-hydroxybenzaldehyde | cytoplasm | 1.1.1.- | AAD3 [YCR107W] or AAD4 [YDL243C] or AAD10 [YJR155W] or AAD14 [YNL331C] or AAD15 [YOL165C] or YPL088W | -
Putative aryl-alcohol dehydrogenase AAD3 (EC 1.1.1.-) | NAD + 3-methylbenzyl alcohol <-> H+ + NADH + 3-methylbenzaldehyde | cytoplasm | 1.1.1.- | AAD3 [YCR107W] or AAD4 [YDL243C] or AAD10 [YJR155W] or AAD14 [YNL331C] or AAD15 [YOL165C] or YPL088W | -
Putative aryl-alcohol dehydrogenase AAD3 (EC 1.1.1.-) | NAD + 4-isopropylbenzyl alcohol <-> H+ + NADH + p-cumic aldehyde | cytoplasm | 1.1.1.- | AAD3 [YCR107W] or AAD4 [YDL243C] or AAD10 [YJR155W] or AAD14 [YNL331C] or AAD15 [YOL165C] or YPL088W | -
Putative aryl-alcohol dehydrogenase AAD3 (EC 1.1.1.-) | NAD + 4-methylbenzyl alcohol <-> H+ + NADH + 4-methylbenzaldehyde | cytoplasm | 1.1.1.- | AAD3 [YCR107W] or AAD4 [YDL243C] or AAD10 [YJR155W] or AAD14 [YNL331C] or AAD15 [YOL165C] or YPL088W | -
Benzyl alcohol:NAD+ oxidoreductase | NAD + benzyl alcohol <-> H+ + NADH + benzaldehyde | cytoplasm | 1.1.1.- | AAD3 [YCR107W] or AAD4 [YDL243C] or AAD10 [YJR155W] or AAD14 [YNL331C] or AAD15 [YOL165C] or YPL088W | -

Genes: AAD3, AAD4, AAD10, AAD14, AAD15, YPL088W